FadR regulon
Aeromonas hydrophila subsp. hydrophila ATCC 7966, RegPrecise 3

Biological process: Fatty acid degradation
Effector: Palmitoyl-CoA; Oleoyl-CoA
Regulator family: GntR/Others
Regulator locus tag: AHA_2443
Regulog: FadR - Psychromonadaceae/Aeromonadales
Regulator type: Transcription factor
Regulation mode: repressor (activator)
Size: 4 genes in 3 operons
Method: comparative genomics reconstruction; positions are relative to the first gene's start codon

Regulated operons:
- fadI-fadJ. Site: ATGAGGTCAGACCTCTC at -50 (score 5.3). Genes: fadI (AHA_2153): 3-ketoacyl-CoA thiolase (EC 2.3.1.16) @ Acetyl-CoA acetyltransferase (EC 2.3.1.9); fadJ (AHA_2154): FadJ component of anaerobic fatty acid oxidation complex.
- fadE. Site: AACAGGTCAGACCTCTG at -70 (score 5.8). Genes: fadE (AHA_1573): Acyl-CoA dehydrogenase, short-chain specific (EC 1.3.99.2).
- fadL. Site: CACTGGTCTGATTTCTT at -148 (score 4.8). Genes: fadL (AHA_2145): Long-chain fatty acid transport protein precursor.
